Pyruvate carboxylase, mitochondrial (Aldose 1-epimerase, Solyc02g087800.2, UniProt K4BBT6)

Organism: not recorded
Copies in the complex: 4

Function
Converts alpha-aldose to the beta-anomer.

Reactions catalysed
Adenosine triphosphate + Pyruvic acid + Hydrogen carbonate => Adenosine diphosphate + Phosphate + Oxalacetic acid